Text mining of the figure suggests these Homo sapiens genes: GCA, GCG, GAA
Text mining of the figure suggests these Mus musculus genes: 106821731, Gca, Gcg, Gaa, cac

Caption: Mechanism of encoding the NSC modules. Two steps are sufficient for the description: the high ΔG pair would be stable enough to propitiate the transferase reaction and to accommodate the binding of the peptide product to itself; the five other pairs these triplets would also be involved with, of lower ΔG, become scarce, so that the two pairs left free to form are now in high concentration, which should facilitate the second round of encoding. Note that some of the present attributions in the homogeneous sector do not coincide with the constraints imposed by the metabolic pathway adopted in our scheme (see below) and require the proposition of concessions from an earlier occupier of the triplet (proposed by the metabolic scheme) to the present occupier. Three of these are related to the late entrance of the Glu family of amino acids (in red font), which does not belong to the proposed first metabolic pathway—the Glycine-Serine Cycle: in module 1 pair a, GGG-Gly conceded to Pro and in pair b YCU-Ser conceded to Arg; in module 2 pair a, CUC-Asp conceded to Glu. The other is Phe, whose biosynthesis requires a sugar (green) component. There are two pathways for the biosynthesis of Lys, involving either Asp or Glu derivations. After this stage of encodings, there are no more metabolic constraints.
Paper: Self-Referential Encoding on Modules of Anticodon Pairs—Roots of the Biological Flow System. Romeu Cardoso Guimarães. Life (Basel). 2017 Jun;7(2):16. PMC5492138, F5
Pathway figure: Mechanism of encoding the NSC modules
